Pathway figure: Integrin receptors influence cellular metabolism through ECM sensing
Paper: A two-way street – cellular metabolism and myofibroblast contraction. Anne Noom, et al. NPJ Regen Med. 2024;9(NA). PMC10991391, F2
Automatic matches of the figure's words to Homo sapiens gene names (unchecked): RHO, LPIN1, MTOR, TRIM21

Caption: a Soft ECM activates the Rho-mDia signalling cascade leading to increased lipid synthesis by accumulating SREBP at the Golgi apparatus that in turn after being cleaved can upregulate the expression of HMG-CoA and LDL receptor for the mevalonate and lipid synthesis pathway. Additionally, soft ECM regulates the integrin co-receptor CD98hc to import sphingolipids which helps in increasing the lipid content in the cell and therefore also the Rho recruitment to the cell membrane. b Stiff ECM activates the Rho-ROCK signalling cascade leading to higher glycolytic rates by on one hand inhibiting the degradation of phosphofructokinase (PFK) and on the other hand inhibiting AMP-activated protein kinase (AMPK) and stimulating Na+/H+ exchangers to promote higher pH for elevated glycolytic flux. ALDO aldolase, DAG diacylglycerol, DHAP dihydroxyacetone phosphate, F1,6BP fructose 1,6-bisphosphate, G3P glyceraldehyde 3-phosphate, HMG-CoA β-hydroxy β-methylglutaryl-CoA, LDL low-density lipoprotein, LPIN1 phosphatidate phosphatase lipin 1, mTOR mammalian target of rapamycin. Created with BioRender.com
